rhto: Biosynthesis of antibiotics (part 1 of 2)
Organism: Rhodotorula toruloides
276 reactions and 199 genes.

reaction | equation | compartment | EC | gene rule | PMID
r_0020: 2-deoxy-D-arabino-heptulosonate 7-phosphate synthetase | D-erythrose 4-phosphate + H2O + phosphoenolpyruvate -> 7-phospho-2-dehydro-3-deoxy-D-arabino-heptonic acid + phosphate | mitochondrion | 2.5.1.54 | RHTO_02272 or RHTO_03757 | -
r_0029: 2-oxo-4-methyl-3-carboxypentanoate decarboxylation | (2S)-2-isopropyl-3-oxosuccinate + H+ -> 4-methyl-2-oxopentanoate + CO2 | cytoplasm | 2.6.1.42 | RHTO_05760 or RHTO_08045 | -
r_0072: 4-methyl-2-oxopentanoate decarboxylase | 4-methyl-2-oxopentanoate + H+ -> 3-methylbutanal + CO2 | cytoplasm | 4.1.1.- | RHTO_00098 | -
r_0179: aldehyde dehydrogenase (isoamyl alcohol, NAD) | 3-methylbutanal + H+ + NADH -> isoamylol + NAD | cytoplasm | 1.1.1.-, 1.1.1.1, 1.1.1.284 | RHTO_03062 or RHTO_03098 or RHTO_03559 | -
r_0181: aldehyde dehydrogenase (isoamyl alcohol, NADP) | 3-methylbutanal + H+ + NADPH -> isoamylol + NADP(+) | cytoplasm | 1.1.1.2 | RHTO_01922 or RHTO_01930 or RHTO_07249 or RHTO_07889 | -
r_0173: aldehyde dehydrogenase (acetaldehyde, NADP) | acetaldehyde + H2O + NADP(+) -> acetate + 2 H+ + NADPH | cytoplasm | 1.2.1.4 | RHTO_04310 or RHTO_04425 or RHTO_05838 | -
r_0112: acetyl-CoA synthetase | acetate + ATP + CoA -> acetyl-CoA + AMP + diphosphate | cytoplasm | 6.2.1.1 | RHTO_08027 | -
r_0103: acetyl-CoA C-acetyltransferase | 2 acetyl-CoA -> acetoacetyl-CoA + CoA | cytoplasm | 2.3.1.9 | RHTO_00476 or RHTO_02048 or RHTO_02848 or RHTO_07118 | -
r_0559: hydroxymethylglutaryl CoA synthase | acetoacetyl-CoA + acetyl-CoA + H2O -> 3-hydroxy-3-methylglutaryl-CoA + CoA + H+ | cytoplasm | 2.3.3.10 | RHTO_02305 | -
r_0558: hydroxymethylglutaryl CoA reductase | 3-hydroxy-3-methylglutaryl-CoA + 2 H+ + 2 NADPH -> (R)-mevalonate + CoA + 2 NADP(+) | cytoplasm | 1.1.1.34 | RHTO_04045 | -
r_0735: mevalonate kinase (atp) | (R)-mevalonate + ATP -> (R)-5-phosphomevalonic acid + ADP + H+ | cytoplasm | 2.7.1.36 | RHTO_02122 | -
r_0904: phosphomevalonate kinase | (R)-5-phosphomevalonic acid + ATP -> (R)-5-diphosphomevalonic acid + ADP | cytoplasm | 2.7.4.2 | RHTO_02073 | -
r_0739: mevalonate pyrophoshate decarboxylase | (R)-5-diphosphomevalonic acid + ATP -> ADP + CO2 + isopentenyl diphosphate + phosphate | cytoplasm | 4.1.1.33 | RHTO_06005 | -
r_0355: dimethylallyltranstransferase | isopentenyl diphosphate + prenyl diphosphate(3-) -> diphosphate + geranyl diphosphate | cytoplasm | 2.5.1.1, 2.5.1.10 | RHTO_01660 | -
r_0462: geranyltranstransferase | geranyl diphosphate + isopentenyl diphosphate -> farnesyl diphosphate + diphosphate | cytoplasm | 2.5.1.1, 2.5.1.10 | RHTO_01660 | -
r_0373: farnesyltranstransferase | farnesyl diphosphate + isopentenyl diphosphate -> geranylgeranyl diphosphate + diphosphate | cytoplasm | 2.5.1.-, 2.5.1.1, 2.5.1.10, 2.5.1.29 | RHTO_01660 or RHTO_02504 | -
r_1012: squalene synthase | 2 farnesyl diphosphate + H+ + NADPH -> 2 diphosphate + NADP(+) + squalene | cytoplasm | 2.5.1.21 | RHTO_02590 | -
r_0177: aldehyde dehydrogenase (indole-3-acetaldehyde, NADP) | H2O + indol-3-ylacetaldehyde + NADP(+) -> 2 H+ + indole-3-acetate + NADPH | cytoplasm | 1.2.1.4 | RHTO_04310 or RHTO_04425 or RHTO_05838 | -
r_0234: C-3 sterol dehydrogenase | NADP(+) + zymosterol intermediate 1c -> CO2 + H+ + NADPH + zymosterol intermediate 2 | cytoplasm | 1.1.1.170 | RHTO_01752 or RHTO_05176 | -
r_0237: C-3 sterol keto reductase (zymosterol) | H+ + NADPH + zymosterol intermediate 2 -> NADP(+) + zymosterol | cytoplasm | 1.1.1.270 | RHTO_07171 | -
r_0466: glucose 6-phosphate dehydrogenase | D-glucose 6-phosphate + NADP(+) -> 6-O-phosphono-D-glucono-1,5-lactone + H+ + NADPH | cytoplasm | 1.1.1.49 | RHTO_07853 | -
r_0091: 6-phosphogluconolactonase | 6-O-phosphono-D-glucono-1,5-lactone + H2O -> 6-phospho-D-gluconate + H+ | cytoplasm | 3.1.1.31 | RHTO_07939 | -
r_0889: phosphogluconate dehydrogenase | 6-phospho-D-gluconate + NADP(+) -> CO2 + D-ribulose 5-phosphate + NADPH | cytoplasm | 1.1.1.44 | RHTO_02788 | -
r_0982: ribose-5-phosphate isomerase | D-ribulose 5-phosphate <-> ribose-5-phosphate | cytoplasm | 5.3.1.6 | RHTO_06311 | -
r_0907: phosphopentomutase | alpha-D-ribose 1-phosphate(2-) <-> ribose-5-phosphate | cytoplasm | 5.4.2.2, 5.4.2.7 | RHTO_01766 or RHTO_07820 | -
r_0916: phosphoribosylpyrophosphate synthetase | ATP + ribose-5-phosphate -> AMP + H+ + PRPP | cytoplasm | 2.7.6.1 | RHTO_02591 or RHTO_04328 | -
r_0202: anthranilate phosphoribosyltransferase | anthranilate + PRPP -> diphosphate + N-(5-phospho-beta-D-ribosyl)anthranilate | cytoplasm | 2.4.2.18 | RHTO_07763 | -
r_0913: phosphoribosylanthranilate isomerase | N-(5-phospho-beta-D-ribosyl)anthranilate -> 1-(2-carboxyphenylamino)-1-deoxy-D-ribulose 5-phosphate | cytoplasm | 5.3.1.24 | RHTO_02564 | -
r_0566: indole-3-glycerol-phosphate synthase | 1-(2-carboxyphenylamino)-1-deoxy-D-ribulose 5-phosphate + H+ -> 1-C-(indol-3-yl)glycerol 3-phosphate + CO2 + H2O | cytoplasm | 4.1.1.48, 4.1.3.27 | RHTO_02564 | -
r_1055: tryptophan synthase (indoleglycerol phosphate) | 1-C-(indol-3-yl)glycerol 3-phosphate + L-serine -> glyceraldehyde 3-phosphate + H2O + L-tryptophan | cytoplasm | 4.2.1.20 | RHTO_04213 or RHTO_04214 | -
r_0450: fructose-bisphosphate aldolase | D-fructose 1,6-bisphosphate <-> dihydroxyacetone phosphate + glyceraldehyde 3-phosphate | cytoplasm | 4.1.2.13 | RHTO_03043 | -
r_0322: D-fructose 1-phosphate D-glyceraldehyde-3-phosphate-lyase | D-fructose 1-phosphate <-> D-glyceraldehyde + dihydroxyacetone phosphate | cytoplasm | 4.1.2.13 | RHTO_03043 | -
r_0990: sedoheptulose 1,7-bisphosphate D-glyceraldehyde-3-phosphate-lyase | sedoheptulose 1,7-bisphosphate <-> D-erythrose 4-phosphate + dihydroxyacetone phosphate | cytoplasm | 4.1.2.13 | RHTO_03043 | -
r_0042: 3-deoxy-D-arabino-heptulosonate 7-phosphate synthetase | D-erythrose 4-phosphate + H2O + phosphoenolpyruvate -> 7-phospho-2-dehydro-3-deoxy-D-arabino-heptonic acid + phosphate | cytoplasm | 2.5.1.54 | RHTO_02272 or RHTO_03757 | -
r_0040: 3-dehydroquinate synthase | 7-phospho-2-dehydro-3-deoxy-D-arabino-heptonic acid -> 3-dehydroquinate + phosphate | cytoplasm | 1.1.1.25, 2.5.1.19, 2.7.1.71, 4.2.1.10, 4.2.3.4 | RHTO_01057 | -
r_0039: 3-dehydroquinate dehydratase | 3-dehydroquinate -> 3-dehydroshikimate + H2O | cytoplasm | 1.1.1.25, 2.5.1.19, 2.7.1.71, 4.2.1.10, 4.2.3.4 | RHTO_01057 | -
r_0996: shikimate dehydrogenase | 3-dehydroshikimate + H+ + NADPH -> NADP(+) + shikimate | cytoplasm | 1.1.1.25, 2.5.1.19, 2.7.1.71, 4.2.1.10, 4.2.3.4 | RHTO_01057 | -
r_0659: isocitrate dehydrogenase (NADP) | isocitrate + NADP(+) -> 2-oxoglutarate + CO2 + NADPH | cytoplasm | 1.1.1.42 | RHTO_04315 | -
r_0018: 2-aminoadipate transaminase | 2-oxoadipic acid + L-glutamate <-> 2-oxoglutarate + L-2-aminoadipate | cytoplasm | 2.6.1.39, 2.6.1.57, 2.6.1.7 | RHTO_07353 | -
r_0216: aspartate transaminase | 2-oxoglutarate + L-aspartate <-> L-glutamate + oxaloacetate | cytoplasm | 2.6.1.1 | RHTO_00425 or RHTO_01027 | -
r_0468: glutamate 5-kinase | ATP + L-glutamate -> ADP + L-gamma-glutamyl phosphate | cytoplasm | 2.7.2.11 | RHTO_02811 | -
r_0473: glutamate-5-semialdehyde dehydrogenase | H+ + L-gamma-glutamyl phosphate + NADPH -> L-glutamic 5-semialdehyde + NADP(+) + phosphate | cytoplasm | 1.2.1.41 | RHTO_05993 | -
r_0939: prephenate dehydrogenase (NADP) | NADP(+) + prephenate -> 3-(4-hydroxyphenyl)pyruvate + CO2 + NADPH | cytoplasm | 1.3.1.13 | RHTO_05944 | -
r_1063: tyrosine transaminase | 3-(4-hydroxyphenyl)pyruvate + L-glutamate <-> 2-oxoglutarate + L-tyrosine | cytoplasm | 2.6.1.39, 2.6.1.57 | RHTO_00143 or RHTO_01136 or RHTO_07034 | -
r_0472: glutamate synthase (NADH2) | 2-oxoglutarate + H+ + L-glutamine + NADH -> 2 L-glutamate + NAD | cytoplasm | 1.4.1.14 | RHTO_00025 | -
r_0538: histidinol-phosphate transaminase | 3-(imidazol-4-yl)-2-oxopropyl dihydrogen phosphate + L-glutamate -> 2-oxoglutarate + L-histidinol phosphate | cytoplasm | 2.6.1.9 | RHTO_06254 | -
r_0663: isoleucine transaminase | 2-oxoglutarate + L-isoleucine <-> (S)-3-methyl-2-oxopentanoate + L-glutamate | cytoplasm | 2.6.1.42 | RHTO_05760 or RHTO_08045 | -
r_0064: 3-methyl-2-oxopentanoate decarboxylase | (S)-3-methyl-2-oxopentanoate + H+ -> 2-methylbutanal + CO2 | cytoplasm | 4.1.1.-, 4.1.1.1, 4.1.1.43, 4.1.1.74 | RHTO_00098 | -
r_0166: aldehyde dehydrogenase (2-methylbutanol, NAD) | 2-methylbutanal + H+ + NADH -> 2-methylbutanol + NAD | cytoplasm | 1.1.1.-, 1.1.1.1, 1.1.1.284 | RHTO_03062 or RHTO_03098 or RHTO_03559 | -
r_0168: aldehyde dehydrogenase (2-methylbutanol, NADP) | 2-methylbutanal + H+ + NADPH -> 2-methylbutanol + NADP(+) | cytoplasm | 1.1.1.-, 1.1.1.2 | RHTO_00641 or RHTO_01922 or RHTO_01930 or RHTO_03963 or RHTO_06555 or RHTO_07249 or RHTO_07889 | -
r_0699: leucine transaminase | 2-oxoglutarate + L-leucine <-> 4-methyl-2-oxopentanoate + L-glutamate | cytoplasm | 2.6.1.42 | RHTO_05760 or RHTO_08045 | -
r_0851: phenylalanine transaminase | 2-oxoglutarate + L-phenylalanine <-> keto-phenylpyruvate + L-glutamate | cytoplasm | 2.6.1.39, 2.6.1.57 | RHTO_00143 or RHTO_01136 or RHTO_07034 | -
r_2117: phenylalanine transaminase | L-phenylalanine + pyruvate <-> keto-phenylpyruvate + L-alanine | cytoplasm | 2.6.1.57, 2.6.1.7 | RHTO_07034 | -
r_2118: tryptophan transaminase | keto-phenylpyruvate + L-tryptophan -> indole-3-pyruvate + L-phenylalanine | cytoplasm | 2.6.1.57, 2.6.1.7 | RHTO_07034 | -
r_0567: indole-3-pyruvate decarboxylase | H+ + indole-3-pyruvate -> CO2 + indol-3-ylacetaldehyde | cytoplasm | 4.1.1.-, 4.1.1.1, 4.1.1.43, 4.1.1.74 | RHTO_00098 | -
r_0186: aldehyde dehydrogenase (tryptophol, NAD) | H+ + indol-3-ylacetaldehyde + NADH -> NAD + tryptophol | cytoplasm | 1.1.1.-, 1.1.1.1, 1.1.1.284 | RHTO_03062 or RHTO_03098 or RHTO_03559 | -
r_0156: alanine glyoxylate aminotransferase | glyoxylate + L-alanine -> L-glycine + pyruvate | cytoplasm | 2.6.1.44 | RHTO_05191 | -
r_0502: glycine hydroxymethyltransferase | L-serine + THF <-> 5,10-methylenetetrahydrofolate + H2O + L-glycine | cytoplasm | 2.1.2.1 | RHTO_04131 | -
r_0914: phosphoribosylglycinamidine synthetase | 5-phosphoribosylamine + ATP + L-glycine -> 5-phospho-ribosyl-glycineamide + ADP + H+ + phosphate | cytoplasm | 6.3.3.1, 6.3.4.13 | RHTO_01050 | -
r_0499: glycinamide ribotide transformylase | 10-formyl-THF + 5-phospho-ribosyl-glycineamide -> 5'-phosphoribosyl-N-formylglycineamide + H+ + THF | cytoplasm | 2.1.2.2 | RHTO_01888 | -
r_0079: 5'-phosphoribosylformyl glycinamidine synthetase | 5'-phosphoribosyl-N-formylglycineamide + ATP + H2O + L-glutamine -> 5'-phosphoribosyl-N-formylglycineamidine + ADP + H+ + L-glutamate + phosphate | cytoplasm | 6.3.5.3 | RHTO_02389 | -
r_0855: phopshoribosylaminoimidazole synthetase | 5'-phosphoribosyl-N-formylglycineamidine + ATP -> 5'-phosphoribosyl-5-aminoimidazole + ADP + 2 H+ + phosphate | cytoplasm | 6.3.3.1, 6.3.4.13 | RHTO_01050 | -
r_0918: phosphoserine transaminase | 3-phospho-hydroxypyruvate + L-glutamate -> 2-oxoglutarate + 3-phospho-serine | cytoplasm | 2.6.1.52 | RHTO_03027 | -
r_0681: L-erythro-4-hydroxyglutamate:2-oxoglutarate aminotransferase | 2-oxoglutarate + erythro-4-hydroxy-L-glutamic acid -> 4-hydroxy-2-oxoglutarate + L-glutamate | cytoplasm | 2.6.1.1 | RHTO_00425 or RHTO_01027 | -
r_0989: saccharopine dehydrogenase (NADP, L-glutamate forming) | H+ + L-allysine + L-glutamate + NADPH -> H2O + L-saccharopine + NADP(+) | cytoplasm | 1.5.1.10 | RHTO_03324 or RHTO_04540 | -
r_0988: saccharopine dehydrogenase (NAD, L-lysine forming) | H2O + L-saccharopine + NAD -> 2-oxoglutarate + H+ + L-lysine + NADH | cytoplasm | 1.5.1.7 | RHTO_03579 | -
r_0819: ornithine transaminase | 2-oxoglutarate + ornithine -> L-glutamate + L-glutamic 5-semialdehyde | cytoplasm | 2.6.1.13 | RHTO_02358 | -
r_1087: valine transaminase | 2-oxoglutarate + L-valine <-> 3-methyl-2-oxobutanoate + L-glutamate | cytoplasm | 2.6.1.42 | RHTO_05760 or RHTO_08045 | -
r_0062: 3-methyl-2-oxobutanoate decarboxylase | 3-methyl-2-oxobutanoate + H+ -> CO2 + isobutyraldehyde | cytoplasm | 4.1.1.-, 4.1.1.1, 4.1.1.43, 4.1.1.74 | RHTO_00098 | -
r_0182: aldehyde dehydrogenase (isobutyl alcohol, NAD) | H+ + isobutyraldehyde + NADH -> isobutanol + NAD | cytoplasm | 1.1.1.-, 1.1.1.1, 1.1.1.284 | RHTO_03062 or RHTO_03098 or RHTO_03559 | -
r_0184: aldehyde dehydrogenase (isobutyl alcohol, NADP) | H+ + isobutyraldehyde + NADPH -> isobutanol + NADP(+) | cytoplasm | 1.1.1.2 | RHTO_01922 or RHTO_01930 or RHTO_07249 or RHTO_07889 | -
r_1056: tryptophan transaminase | 2-oxoglutarate + L-tryptophan -> indole-3-pyruvate + L-glutamate | cytoplasm | 2.6.1.39, 2.6.1.57 | RHTO_00143 or RHTO_01136 or RHTO_07034 | -
r_0917: phosphoserine phosphatase (L-serine) | 3-phospho-serine + H2O -> L-serine + phosphate | cytoplasm | 3.1.3.3 | RHTO_03868 | -
r_0309: cystathionine beta-synthase | L-homocysteine + L-serine -> H2O + L-cystathionine | cytoplasm | 4.2.1.22 | RHTO_00024 | -
r_0310: cystathionine g-lyase | H2O + L-cystathionine -> 2-oxobutanoate + ammonium + L-cysteine | cytoplasm | 4.4.1.1 | RHTO_01498 or RHTO_02122 | -
r_0311: cystathionine gamma-synthase | L-cysteine + O-acetyl-L-homoserine -> acetate + H+ + L-cystathionine | cytoplasm | 2.5.1.48 | RHTO_00815 | -
r_0815: O-succinylhomoserine lyase (L-cysteine) | L-cysteine + O-succinyl-L-homoserine <-> H+ + L-cystathionine + succinate | cytoplasm | 4.4.1.1 | RHTO_00815 or RHTO_01498 or RHTO_02122 | -
r_0689: L-serine deaminase | L-serine -> ammonium + pyruvate | cytoplasm | 4.3.1.17, 4.3.1.19 | RHTO_04169 | -
r_0959: pyruvate decarboxylase | H+ + pyruvate -> acetaldehyde + CO2 | cytoplasm | 4.1.1.-, 4.1.1.1, 4.1.1.43, 4.1.1.74 | RHTO_00098 | -
r_0095: acetaldehyde condensation | 2 acetaldehyde -> (R)-acetoin | cytoplasm | 4.1.1.-, 4.1.1.1, 4.1.1.43, 4.1.1.74 | RHTO_00098 | -
r_0960: pyruvate decarboxylase (acetoin-forming) | acetaldehyde + H+ + pyruvate -> (R)-acetoin + CO2 | cytoplasm | 4.1.1.-, 4.1.1.1, 4.1.1.43, 4.1.1.74 | RHTO_00098 | -
r_2115: alcohol dehydrogenase, (acetaldehyde to ethanol) | acetaldehyde + H+ + NADH -> ethanol + NAD | cytoplasm | 1.1.1.1 | RHTO_03062 or RHTO_03098 | -
r_0163: alcohol dehydrogenase (ethanol to acetaldehyde) | ethanol + NAD -> acetaldehyde + H+ + NADH | cytoplasm | 1.1.1.1 | RHTO_00513 or RHTO_00517 or RHTO_03062 or RHTO_03098 | -
r_2119: tyrosine transaminase | 3-(4-hydroxyphenyl)pyruvate + L-alanine <-> L-tyrosine + pyruvate | cytoplasm | 2.6.1.57, 2.6.1.7 | RHTO_07034 | -
r_0912: phosphoribosylaminoimidazolecarboxamide formyltransferase | 10-formyl-THF + AICAR <-> phosphoribosyl-formamido-carboxamide + THF | cytoplasm | 2.1.2.3, 3.5.4.10 | RHTO_04819 | -
r_0570: inosine monophosphate cyclohydrolase | phosphoribosyl-formamido-carboxamide <-> H2O + IMP | cytoplasm | 2.1.2.3, 3.5.4.10 | RHTO_04819 | -
r_0714: malate dehydrogenase, cytoplasmic | (S)-malate + NAD <-> H+ + NADH + oxaloacetate | cytoplasm | 1.1.1.37 | RHTO_03745 or RHTO_04363 | -
r_0884: phosphoenolpyruvate carboxykinase | ATP + oxaloacetate -> ADP + CO2 + phosphoenolpyruvate | cytoplasm | 4.1.1.49 | RHTO_07480 | -
r_0065: 3-phosphoshikimate 1-carboxyvinyltransferase | 3-phosphoshikimic acid + phosphoenolpyruvate -> 5-O-(1-carboxyvinyl)-3-phosphoshikimic acid + phosphate | cytoplasm | 1.1.1.25, 2.5.1.19, 2.7.1.71, 4.2.1.10, 4.2.3.4 | RHTO_01057 | -
r_0279: chorismate synthase | 5-O-(1-carboxyvinyl)-3-phosphoshikimic acid -> chorismate + phosphate | cytoplasm | 4.2.3.5 | RHTO_05784 | -
r_0203: anthranilate synthase | chorismate + L-glutamine -> anthranilate + H+ + L-glutamate + pyruvate | cytoplasm | 4.1.3.27 | RHTO_02730 and RHTO_02564 | -
r_0278: chorismate mutase | chorismate -> prephenate | cytoplasm | 5.4.99.5 | RHTO_03895 | -
r_0938: prephenate dehydratase | H+ + prephenate -> CO2 + H2O + keto-phenylpyruvate | cytoplasm | 4.2.1.51 | RHTO_03474 | -
r_0366: enolase | 2-phospho-D-glyceric acid <-> H2O + phosphoenolpyruvate | cytoplasm | 4.2.1.11 | RHTO_00323 | -
r_0962: pyruvate kinase | ADP + H+ + phosphoenolpyruvate -> ATP + pyruvate | cytoplasm | 2.7.1.40 | RHTO_01610 | -
r_0678: L-aminoadipate-semialdehyde dehydrogenase (NADPH) | ATP + H+ + L-2-aminoadipate + NADPH -> AMP + diphosphate + L-allysine + NADP(+) | cytoplasm | 1.2.1.31, 1.2.1.95, 2.7.8.7 | RHTO_01494 and RHTO_06911 | -
r_0997: shikimate kinase | ATP + shikimate -> 3-phosphoshikimic acid + ADP + H+ | cytoplasm | 1.1.1.25, 2.5.1.19, 2.7.1.71, 4.2.1.10, 4.2.3.4 | RHTO_01057 | -
r_1048: transaldolase | glyceraldehyde 3-phosphate + sedoheptulose 7-phosphate <-> D-erythrose 4-phosphate + D-fructose 6-phosphate | cytoplasm | 2.2.1.2 | RHTO_06955 | -
r_1050: transketolase 2 | D-erythrose 4-phosphate + D-xylulose 5-phosphate <-> D-fructose 6-phosphate + glyceraldehyde 3-phosphate | cytoplasm | 2.2.1.1 | RHTO_03248 or RHTO_03251 | -
r_0467: glucose-6-phosphate isomerase | D-glucose 6-phosphate <-> D-fructose 6-phosphate | cytoplasm | 5.3.1.9 | RHTO_04058 | -
r_0477: glutamine-fructose-6-phosphate transaminase | D-fructose 6-phosphate + L-glutamine -> alpha-D-glucosamine 6-phosphate + L-glutamate | cytoplasm | 2.6.1.16 | RHTO_02328 or RHTO_02329 | -
r_0890: phosphoglucosamine mutase | alpha-D-glucosamine 1-phosphate <-> alpha-D-glucosamine 6-phosphate | cytoplasm | 5.4.2.3 | RHTO_01639 | -
r_0723: mannose-6-phosphate isomerase | D-mannose 6-phosphate <-> D-fructose 6-phosphate | cytoplasm | 5.3.1.8 | RHTO_04622 | -
r_0886: phosphofructokinase | ATP + D-fructose 6-phosphate -> ADP + D-fructose 1,6-bisphosphate + H+ | cytoplasm | 2.7.1.11 | RHTO_00494 | -
r_0449: fructose-bisphosphatase | D-fructose 1,6-bisphosphate + H2O -> D-fructose 6-phosphate + phosphate | cytoplasm | 3.1.3.11 | RHTO_03046 | -
r_0486: glyceraldehyde-3-phosphate dehydrogenase | glyceraldehyde 3-phosphate + NAD + phosphate <-> 1,3-bisphospho-D-glycerate + H+ + NADH | cytoplasm | 1.2.1.12 | RHTO0S_19e00408g or RHTO_01292 or RHTO_03746 | -
r_0356: diphosphoglyceromutase | 1,3-bisphospho-D-glycerate <-> 2,3-bisphospho-D-glyceric acid + H+ | cytoplasm | 5.4.2.11 | RHTO_04793 or RHTO_07773 | -
r_0892: phosphoglycerate kinase | 1,3-bisphospho-D-glycerate + ADP <-> 3-phosphonato-D-glycerate(3-) + ATP | cytoplasm | 2.7.2.3 | RHTO0S_30e00254g or RHTO_00033 | -
r_0891: phosphoglycerate dehydrogenase | 3-phosphonato-D-glycerate(3-) + NAD -> 3-phospho-hydroxypyruvate + H+ + NADH | cytoplasm | 1.1.1.399, 1.1.1.95 | RHTO_00279 or RHTO_07093 | -
r_0893: phosphoglycerate mutase | 3-phosphonato-D-glycerate(3-) <-> 2-phospho-D-glyceric acid | cytoplasm | 5.4.2.11 | RHTO_04793 or RHTO_07535 or RHTO_07773 | -
r_1049: transketolase 1 | D-xylulose 5-phosphate + ribose-5-phosphate <-> glyceraldehyde 3-phosphate + sedoheptulose 7-phosphate | cytoplasm | 2.2.1.1 | RHTO_03248 or RHTO_03251 | -
r_1054: triose-phosphate isomerase | dihydroxyacetone phosphate <-> glyceraldehyde 3-phosphate | cytoplasm | 5.3.1.1 | RHTO_01329 | -
r_0887: phosphofructokinase (s7p) | ATP + sedoheptulose 7-phosphate -> ADP + H+ + sedoheptulose 1,7-bisphosphate | cytoplasm | 2.7.1.11 | RHTO_00494 | -
r_2126: sedoheptulose bisphosphatase | sedoheptulose 1,7-bisphosphate -> phosphate + sedoheptulose 7-phosphate | cytoplasm | 3.1.3.37 | RHTO_05036 | -
r_0915: phosphoribosylpyrophosphate amidotransferase | H2O + L-glutamine + PRPP -> 5-phosphoribosylamine + diphosphate + L-glutamate | cytoplasm | 2.4.2.14 | RHTO_02924 | -
r_0984: ribulose 5-phosphate 3-epimerase | D-ribulose 5-phosphate <-> D-xylulose 5-phosphate | cytoplasm | 5.1.3.1 | RHTO_05984 | -
r_0986: S-adenosyl-methionine delta-24-sterol-c-methyltransferase | S-adenosyl-L-methionine + zymosterol -> fecosterol + H+ + S-adenosyl-L-homocysteine | cytoplasm | 2.1.1.41 | RHTO_00856 | -
r_0243: C-8 sterol isomerase | fecosterol -> episterol | cytoplasm | 5.-.-.- | RHTO_02709 | -
r_0242: C-5 sterol desaturase | episterol + H+ + NADPH + oxygen -> ergosta-5,7,24(28)-trien-3beta-ol + 2 H2O + NADP(+) | cytoplasm | 1.14.19.20 | RHTO_05229 | -
r_0233: C-22 sterol desaturase (NADP) | ergosta-5,7,24(28)-trien-3beta-ol + H+ + NADPH + oxygen -> ergosta-5,7,22,24(28)-tetraen-3beta-ol + 2 H2O + NADP(+) | cytoplasm | 1.14.19.41 | RHTO_01252 | -
r_0667: isopentenyl-diphosphate D-isomerase | isopentenyl diphosphate <-> prenyl diphosphate(3-) | cytoplasm | 5.3.3.2 | RHTO_05138 | -
r_0736: mevalonate kinase (ctp) | (R)-mevalonate + CTP -> (R)-5-phosphomevalonic acid + CDP + H+ | cytoplasm | 2.7.1.36 | RHTO_02122 | -
r_0795: nucleoside diphosphate kinase | ATP + CDP -> ADP + CTP | cytoplasm | 2.7.4.6 | RHTO_03292 | -
r_0737: mevalonate kinase (gtp) | (R)-mevalonate + GTP -> (R)-5-phosphomevalonic acid + GDP + H+ | cytoplasm | 2.7.1.36 | RHTO_02122 | -
r_0738: mevalonate kinase (UTP) | (R)-mevalonate + UTP -> (R)-5-phosphomevalonic acid + H+ + UDP | cytoplasm | 2.7.1.36 | RHTO_02122 | -
r_0549: homoserine O-trans-acetylase | acetyl-CoA + L-homoserine -> CoA + O-acetyl-L-homoserine | cytoplasm | 2.3.1.31 | RHTO_02871 or RHTO_04917 | -
r_0812: O-acetylhomoserine (thiol)-lyase | methanethiol + O-acetyl-L-homoserine -> acetate + H+ + L-methionine | cytoplasm | 2.5.1.47, 2.5.1.49 | RHTO_02616 | -
r_0813: O-acetylhomoserine (thiol)-lyase | hydrogen sulfide + O-acetyl-L-homoserine -> acetate + H+ + L-homocysteine | cytoplasm | 2.5.1.47, 2.5.1.49 | RHTO_02616 | -
r_0030: 2-oxo-4-methyl-3-carboxypentanoate decarboxylation | (2S)-2-isopropyl-3-oxosuccinate + H+ -> 4-methyl-2-oxopentanoate + CO2 | mitochondrion | 2.6.1.42 | RHTO_05760 or RHTO_08045 | -
r_0700: leucine transaminase | 2-oxoglutarate + L-leucine <-> 4-methyl-2-oxopentanoate + L-glutamate | mitochondrion | 2.6.1.42 | RHTO_05760 or RHTO_08045 | -
r_0118: acteylornithine transaminase | 2-acetamido-5-oxopentanoate + L-glutamate -> 2-oxoglutarate + N(2)-acetyl-L-ornithine | mitochondrion | 2.6.1.11 | RHTO_07003 | -
r_0664: isoleucine transaminase | 2-oxoglutarate + L-isoleucine <-> (S)-3-methyl-2-oxopentanoate + L-glutamate | mitochondrion | 2.6.1.42 | RHTO_05760 or RHTO_08045 | -
r_0217: aspartate transaminase | L-glutamate + oxaloacetate -> 2-oxoglutarate + L-aspartate | mitochondrion | 2.6.1.1 | RHTO_01027 | -
r_0682: L-erythro-4-hydroxyglutamate:2-oxoglutarate aminotransferase | 2-oxoglutarate + erythro-4-hydroxy-L-glutamic acid -> 4-hydroxy-2-oxoglutarate + L-glutamate | mitochondrion | 2.6.1.1 | RHTO_01027 | -
r_0761: N-acteylglutamate synthase | acetyl-CoA + L-glutamate -> CoA + H+ + N-acetyl-L-glutamate | mitochondrion | 2.3.1.1, 2.3.1.35 | RHTO_05134 | -
r_0115: acetylglutamate kinase | ATP + N-acetyl-L-glutamate -> ADP + N-acetyl-L-gamma-glutamyl phosphate | mitochondrion | 1.2.1.38, 2.7.2.8 | RHTO_01392 | -
r_0759: N-acetyl-g-glutamyl-phosphate reductase | H+ + N-acetyl-L-gamma-glutamyl phosphate + NADPH -> 2-acetamido-5-oxopentanoate + NADP(+) + phosphate | mitochondrion | 1.2.1.38, 2.7.2.8 | RHTO_01392 | -
r_0175: aldehyde dehydrogenase (acetylaldehyde, NADP) | acetaldehyde + H2O + NADP(+) -> acetate + 2 H+ + NADPH | mitochondrion | 1.2.1.5 | RHTO_02062 or RHTO_04310 or RHTO_04425 or RHTO_05838 | -